SLC22A4: pathway-derived functional interactions
Reactome functional interaction network. Organism: Homo sapiens.

- SLC22A4 is inhibited by (-) [inhibition] RUNX1.